Triglycerides
Salmo salar, Comparative Toxicogenomics Database, MeSH D014280

Effects on cell and tissue processes:
- [deoxynivalenol results in decreased triglyceride homeostasis] which results in decreased abundance of Triglycerides, in Blood (PMID 30179646)
- [ochratoxin A results in decreased triglyceride homeostasis] which results in decreased abundance of Triglycerides, in Blood (PMID 30179646)
- [chlorpyrifos-methyl affects triglyceride metabolic process] which results in increased abundance of Triglycerides, in Hepatocytes, Cells, Cultured (PMID 32373476)
- [[chlorpyrifos-methyl co-treated with pirimiphos methyl co-treated with nonylphenol] affects triglyceride metabolic process] which results in decreased abundance of Triglycerides, in Hepatocytes, Cells, Cultured (PMID 32373476)
- [nonylphenol affects triglyceride metabolic process] which affects the abundance of Triglycerides, in Hepatocytes, Cells, Cultured (PMID 32373476)
- [pirimiphos methyl affects triglyceride metabolic process] which affects the abundance of Triglycerides, in Hepatocytes, Cells, Cultured (PMID 32373476)
